Reaction: UDP-D-xylose + Zeatin <-> UDP + O-beta-D-Xylosylzeatin (SABIO-RK)
Pathways: Biosynthesis of secondary metabolites; Zeatin biosynthesis
KEGG Reaction: R02119
MetaNetX Reaction: MNXR147525
Rhea Reaction: 14724 14722 14723 14721
MetaCyc Reaction: ZEATIN-O-BETA-D-XYLOSYLTRANSFERASE-RXN

Phaseolus lunatus: trans-zeatin O-beta-D-glucosyltransferase (EC 2.4.1.203).
  - Zeatin + UDP-D-xylose => O-beta-D-Xylosylzeatin + UDP; pH 8, 27 °C; Km(UDP-D-xylose) 0.0027 M, concentration(Magnesium chloride) 0.05 M, concentration(ATP) 0.0005 M, concentration(Zeatin) 5e-06 M, concentration(UDP-D-xylose) 5e-05 to 0.004 M
Also curated for: Phaseolus lunatus EC 2.4.1.203 trans-zeatin O-beta-D-glucosyltransferase (PMID 16666929).